Kinetic measurements of one enzymatic reaction
Arabidopsis thaliana: With NAD(+) or NADP(+) as acceptor (EC 1.1.1), AKR4C9 (Q0PGJ6). Source: Characterization of two novel aldo-keto reductases from Arabidopsis: expression patterns, broad substrate specificity, and an open active-site structure suggest a role in toxicant metabolism following stress (PMID 19616008).
  forward direction; rate law Michaelis-Menten; recombinant; pH 7, 25 °C; concentration(NADPH) 0.00015 M, kcat 1.467 ± 0.4333 s^-1, kcat/Km(Glucose) 2 M^-1 s^-1, Km(Glucose) 0.00076 ± 0.000152 M
Homo sapiens: alcohol dehydrogenase (NADP+) (EC 1.1.1.2), AKR1A1 (P14550). Source: Purification and properties of aldehyde reductases from human placenta (PMID 3890957).
  forward direction; tissue placenta; pH 5.3, 37 °C; concentration(NADPH) 0.0001 M, Km(Glucose) 0.215 M
Homo sapiens: aldehyde reductase (EC 1.1.1.21).
  forward direction; rate law Michaelis-Menten; pH 7, 25 °C; kcat 1.3 s^-1, concentration(NADPH) 0.0001 M, kcat/Km(Glucose) 18.33 M^-1 s^-1, Km(Glucose) 0.068 M
  forward direction; rate law Inhibition; pH 7, 25 °C; Ki(Sorbinil) 8e-08 M, concentration(NADPH) 0.0001 M
  forward direction; rate law Inhibition; pH 7, 25 °C; Ki(Tolrestat) 1.7e-08 M, concentration(NADPH) 0.0001 M
  forward direction; rate law Inhibition; pH 7, 25 °C; concentration(NADPH) 0.0001 M, Ki(Statil) 2e-08 M

Reaction: H+ + NADPH + Glucose <-> NADP+ + Sorbitol (SABIO-RK)
Pathways: Fructose and mannose metabolism; Glycolysis/Gluconeogenesis; Metabolic pathways
KEGG Reaction: R01787
MetaNetX Reaction: MNXR146390